PAM18 (SGD:S000003998)
GO-CAM causal activity model. Organism: Saccharomyces cerevisiae S288C.

Annotated activities:
- PAM18 has ATPase activator activity; input SSC1 [PMID 16027163]
- PAM18 has ATPase activator activity [PMID 14605210]
- PAM18 acts in protein import into mitochondrial matrix [PMID 14638855]
Other statements:
- PAM18 (located in mitochondrion) [PMID 16823961]
- PAM18 (part of PAM complex, Tim23 associated import motor) [PMID 14638855]
- PAM18 (part of TIM23 mitochondrial import inner membrane translocase complex) [PMID 14517234]